PIGZ (Homo sapiens): relations recorded in Comparative Toxicogenomics Database

PIGZ is affected by Arsenic [PMID 21291286]; N(alpha)-methyl-L-tryptophan [PMID 31054353]; acrylamide [PMID 32763439]; benzo[a]pyrene [PMID 19152381, 22316170, 26238291, 27195522, 27901495]; bisphenol A [PMID 30903817]; cisplatin [PMID 27392435]; copper(II) sulfate [PMID 19549813]; cyclosporin A [PMID 25562108, 27989131]; dicrotophos [PMID 28302478]; dinophysistoxin 1 [PMID 28939011]; disodium selenite [PMID 18175754]; hydrogen peroxide [PMID 20044591]; lead(0) [PMID 28903495]; methylisothiazolinone [PMID 31629900]; nickel atom [PMID 24768652, 25583101]; ochratoxin A [PMID 19287073]; paracetamol [PMID 22230336]; quercetin [PMID 21632981]; silicon dioxide [PMID 25895662]; sunitinib [PMID 31533062]; urethane [PMID 28818685]; valproic acid [PMID 29154799].